Candidate Homo sapiens genes, from OCR of the figure and alias matching: MC4R, ATRN, MGRN1, TSG101

Caption: Dual MC4R signaling model to account for “rescue” of Ay phenotype by alterations in MC4R trafficking. A, MC4R is shown with constitutive cAMP-dependent and hypothetical cAMP-independent activity (possibly the signaling pathway activated by β-defensins and represented in the figure by pERK). B, α-MSH up-regulates both the cAMP-dependent and -independent signaling pathways (step 1) (arrow/text size indicates direction of effect). cAMP is generated only while the MC4R is on the plasma membrane; pERK remains up-regulated following receptor internalization (step 2) until ligand and receptor dissociate along the endocytic recycling pathway (step 3). Upon α-MSH withdrawal, cAMP and pERK return to basal levels (step 4). C, ASP antagonizes cAMP signaling through its C terminus (step 1) and pERK signaling through its N terminus (step 2) (requiring MGRN1 and ATRN). pERK is only completely attenuated following ASP-dependent MC4R degradation in the lysosome (step 3). Loss-of-function mutations in ATRN or MGRN1 impair the ASP-dependent lysosomal trafficking of MC4R, preventing the full reduction of pERK signaling and allowing basal cAMP-independent activity to be maintained. The hypothetical pERK signaling pathway is analogous to that of the activated EGF receptor; ERK signaling initiated at the cell surface continues from within the cell until the EGF receptor enters the lysosome.
Paper: Mahoganoid and Mahogany Mutations Rectify the Obesity of the Yellow Mouse by Effects on Endosomal Traffic of MC4R Protein. John D. Overton, et al. J Biol Chem. 2011 May 27;286(21):18914-18929. PMC3099707, F10
Pathway figure: Dual MC4R signaling model to account for “rescue” of Ay phenotype by alterations in MC4R trafficking
